Reaction: Pyruvate + Coenzyme A + Methylene blue <-> CO2 + Acetyl-CoA + Reduced methylene blue (SABIO-RK)

Acetogenium kivui: pyruvate synthase (EC 1.2.7.1), A0A097APA2. Source: The pyruvate:ferredoxin oxidoreductase of the thermophilic acetogen, Thermoanaerobacter kivui (PMID 33660937).
  - Pyruvate + Methylene blue + Coenzyme A => Reduced methylene blue + CO2 + Acetyl-CoA; cofactor Thiamine diphosphate